DIAPH2 (Homo sapiens): relations recorded in Comparative Toxicogenomics Database
Pathway Commons computed the links between genes from records about chemicals. Many just mean that two genes share a chemical or a treatment in the cited papers.

DIAPH2 has its expression controlled by NOG [PMID 27188386].
DIAPH2 has its state changed by AQP7 [PMID 11972053, 32406909]; AQP9 [PMID 11972053, 19341753, 32406909]; AS3MT [PMID 28537708, 32406909]; CTSL [PMID 23968587, 32406909]; CXCL8 [PMID 25435355, 28238931]; GSTO1 [PMID 16930657, 32406909]; HSPA1A [PMID 25435355, 31730894]; PNP [PMID 12928150, 19248796, 32406909]; SLCO1B1 [PMID 16479312, 32406909].
DIAPH2 is affected by 2,2',4,4'-Tetrabromodiphenyl ether [PMID 31675489]; 2,4,6-tribromophenol [PMID 31675489]; 2,4-dibromophenyl 2,4,6-tribromophenyl ether [PMID 31675489]; 3,3',5,5'-tetrabromobisphenol A [PMID 31675489]; 5-aza-2'-deoxycytidine [PMID 23300844]; Acetylglucosamine [PMID 18047607]; Aflatoxin B2 alpha [PMID 30157460]; CGP 52608 [PMID 28238834]; O-methyleugenol [PMID 32234424]; Resveratrol [PMID 23557933]; aflatoxin B1 [PMID 19770486, 20106945, 22100608, 27153756]; aflatoxin M1 [PMID 30928695]; aristolochic acid A [PMID 33212167]; arsenite(3-) [PMID 32406909]; atrazine [PMID 22378314]; belinostat [PMID 26272509, 27188386]; benzo[a]pyrene [PMID 19770486, 20064835, 20106945, 21632981, 21714911, 21715664 and 5 more]; benzo[a]pyrene diol epoxide I [PMID 20382639]; benzo[e]pyrene [PMID 30157460]; bis(2-chloroethyl) sulfide [PMID 25102026]; bisphenol A [PMID 31675489]; bisphenol F [PMID 31601247]; carbamazepine [PMID 25979313]; cisplatin [PMID 19561079, 23300844, 27392435, 27594783]; cyclosporin A [PMID 25562108].
DIAPH2 is affected by decabromodiphenyl ether [PMID 31675489]; dorsomorphin [PMID 27188386]; entinostat [PMID 26272509, 27188386]; gallic acid [PMID 34408198]; hydroquinone O-beta-D-glucopyranoside [PMID 17103032]; leflunomide [PMID 28988120]; methapyrilene [PMID 30157460]; methylarsonous acid [PMID 20886546]; nickel sulfate [PMID 22714537]; panobinostat [PMID 26272509, 27188386]; paracetamol [PMID 21420995, 29067470]; phenobarbital [PMID 19159669, 23091169]; potassium chromate [PMID 22714537]; progesterone [PMID 20864642]; sodium arsenite [PMID 22714537]; sodium dichromate [PMID 17685462]; sunitinib [PMID 31533062]; temozolomide [PMID 31758290]; testosterone enanthate [PMID 17440010]; valproic acid [PMID 23179753, 25979313, 27188386].
DIAPH2 is in a complex with G3BP1; RORA.